A compound

Properties
- Formula: C15H11O5
- Exact mass: 271.0606
- Mol weight: 271.24

Classification
- Lipids > PK  Polyketides > PK12 Flavonoids > PK1201 Anthocyanidins
- Phytochemical compounds > Flavonoids > Flavonoids > Anthocyanidins and anthocyanins

Name of this compound: Luteolinidin
KEGG compound C08652

Cross-references
- CAS: 1154-78-5
- PubChem: 10845
- KNApSAcK: C00006611
- NIKKAJI: J244.826B
